Tiam1 (MGI:MGI:103306)
GO-CAM causal activity model. Organism: Mus musculus.

Annotated activities:
- Tiam1 has ephrin receptor binding; input Epha2 [PMID 14988728]
- Tiam1 has ephrin receptor binding; input Efnb1 [PMID 14988728]
- Tiam1 has guanyl-nucleotide exchange factor activity [PMID 12525493]
- Tiam1 has microtubule binding; occurs in cochlear inner hair cell; occurs in organ of Corti [PMID 23533177]
- Tiam1 acts causally upstream of or within small GTPase-mediated signal transduction [PMID 12525493]
- Tiam1 acts causally upstream of or within positive regulation of axonogenesis [PMID 14988728]
- Tiam1 acts causally upstream of or within ephrin receptor signaling pathway [PMID 14988728]
- Tiam1 has phospholipid binding [PMID 12525493]
Other statements:
- Tiam1 (located in kinocilium (part of cochlea; part of cochlear inner hair cell)) [PMID 23533177]
- Tiam1 (located in pericentriolar material) [PMID 23533177]
- Tiam1 (located in plasma membrane) [PMID 12525493]